glomerular filtration enabled by col4a3, col4a4, lrp2a, nphs1, nphs2, ocrl (D. rerio)
GO-CAM causal activity model. Organism: Danio rerio.

Activities:
1. activity of col4a3 [PMID 35716957]
   is causally upstream of or within glomerular basement membrane development [PMID 35716957]
2. activity of col4a3 [PMID 35716957]
   is causally upstream of or within glomerular filtration [PMID 35716957]
3. activity of col4a4 [PMID 35716957]
   is causally upstream of or within glomerular basement membrane development [PMID 35716957]
4. activity of col4a4 [PMID 35716957]
   is causally upstream of or within glomerular filtration [PMID 35716957]
5. activity of nphs1 [PMID 35716957]
   is causally upstream of or within glomerular filtration [PMID 35716957]
6. activity of nphs2 [PMID 35716957]
   is causally upstream of or within glomerular filtration [PMID 35716957]
7. activity of ocrl [PMID 35716957]
   is causally upstream of or within glomerular filtration [PMID 35716957]
8. activity of lrp2a [PMID 35716957]
   is causally upstream of or within glomerular filtration [PMID 35716957]
9. activity of lrp2a [PMID 35716957]
   is causally upstream of or within renal filtration [PMID 35716957]
10. activity of ocrl [PMID 35716957]
   is causally upstream of or within renal filtration [PMID 35716957]

Gene products: col4a3, col4a4, lrp2a, nphs1, nphs2, ocrl